Target: serine protease 1
Class: enzyme
Family: S1: Chymotrypsin
Genes: human PRSS1; mouse Prss1; rat Prss3b

Ligands:
1. Approved drug: camostat (inhibitor, inhibition; pIC50 7.3; human; PMID 7629790)
2. Approved drug: nafamostat (inhibitor, inhibition; pIC50 7.8; human; PMID 9544206)
3. RWJ-56423 (inhibitor, inhibition; pKi 8.1; bovine; PMID 12930148)
4. compound 9 [PMID: 3514912] (inhibitor, inhibition; pIC50 7.7; human; PMID 3514912)